C9: pathway-derived functional interactions
Reactome functional interaction network. Organism: Homo sapiens.

C9 is functionally linked, without direction, to [same complex, same reaction, shared input] C5, C6, C7, C8A, C8B, C8G, CLU.
C9 is functionally linked, without direction, to [same complex, shared input] CD59, VTN.